EC 2.5.1.148: lycopaoctaene synthase (BRENDA)
BRENDA pathways: isoprenoid biosynthesis
KEGG pathways: Biosynthesis of secondary metabolites; Carotenoid biosynthesis
MetaCyc pathways: lycopadiene biosynthesis; neurosporene biosynthesis; trans-lycopene biosynthesis II (oxygenic phototrophs and green sulfur bacteria)

Protein:
- Saccharomyces cerevisiae [Qureshi 1973]
- A0A2R2X3A9; Botryococcus braunii, Botryococcus braunii AC768 [Zhang 2018]
- LOS (A0A142ZC57); Botryococcus braunii [Thapa 2017]
- LOS (A0A142ZC57), LSS (A0A144YEA5) (LOS (A0A142ZC57): race L; LOS (A0A142ZC57): race L, Songkla Nakarin strain; LSS (A0A144YEA5): race L); Botryococcus braunii [Thapa 2016]

Natural substrates and products:
- squalene synthase enzyme diversification results in the production of specialized tetraterpenoid oils in race L of Botryococcus braunii; Botryococcus braunii [Thapa 2016]
- the enzyme also acts as lycopaoctaene synthase and uses alternative C15 and C20 prenyl diphosphate substrates to produce combinatorial hybrid hydrocarbons, but almost exclusively uses GGPP in vivo. Squalene synthase enzyme diversification results in the production of specialized tetraterpenoid oils in race L of Botryococcus braunii. Race L produces the C40 tetraterpenoid hydrocarbon lycopadiene. Ozonolysis experiments suggest lycopatriene and lycopapentaene share an identical reduced C20 moiety with lycopadiene. NMR spectroscopy confirms identity and structure; Botryococcus braunii [Thapa 2016]
- 2 (2E,6E)-farnesyl diphosphate + NADPH + H+ -> squalene + 2 diphosphate + NADP+; Botryococcus braunii [Thapa 2016]
- 2 geranylgeranyl diphosphate + NADPH + H+ -> lycopaoctaene + 2 diphosphate + NADP+ (LOS catalyzes the condensation of two GGPP units in the first half reaction to form the cyclopropylcarbinyl diphosphate intermediate PLPP, with concomitant release of one molecule of inorganic diphosphate. In the second half reaction, the PLPP cyclopropyl ring is cleaved and rearranged to form a 1-1' linkage and further reduction by NADPH forms lycopaoctaene. Without NADPH only the reaction intermediate PLPP accumulates); Botryococcus braunii [Thapa 2016]
- 2 geranylgeranyl diphosphate + NADPH + H+ -> lycopaoctaene + 2 diphosphate + NADP+ (the enzyme is involved in biosynthesis of (14E,18E)-lycopadiene overall reaction. Lycopaoctaene i.e. 15,15'-dihydrophytoene = (6E,10E,14E,18E,22E,26E)-2,6,10,14,19,23,27,31-octamethyldotriaconta-2,6,10,14,18,22,26,30-octaene); Botryococcus braunii [Thapa 2017]
- 2 geranylgeranyl diphosphate + NADPH + H+ -> lycopaoctaene + 2 diphosphate + NADP+ (the enzyme is involved in biosynthesis of (14E,18E)-lycopadiene. Lycopaoctaene i.e. 15,15'-dihydrophytoene = (6E,10E,14E,18E,22E,26E)-2,6,10,14,19,23,27,31-octamethyldotriaconta-2,6,10,14,18,22,26,30-octaene); Botryococcus braunii [Thapa 2016]

Substrates and products:
- detection of lycopaoctaene synthase activity from an algal homogenate in an assay similar to that of squalene synthase supports the notion that an lycopaoctaene synthase enzyme may be similar to a typical squalene synthase enzyme; Botryococcus braunii [Thapa 2016]
- the enzyme can accept (2E,6E)-farnesyl diphosphate and phytyl diphosphate as substrates, and is also able to catalyse the condensation of two different substrate molecules, forming chimeric products. However, the use of these alternative substrates is not significant in vivo; Botryococcus braunii [Thapa 2016]
- (2E,6E)-farnesyl diphosphate + geranylgeranyl diphosphate + NADPH + H+ -> (6E,10E,14E,18E,22E)-2,6,10,14,19,23,27-heptamethyloctacosa-2,6,10,14,18,22,26-heptaene + NADP+ + 2 diphosphate; Botryococcus braunii [Thapa 2016]
- (2E,6E)-farnesyl diphosphate + phytyl diphosphate + NADPH + H+ -> squalene + (6E,10E,14E)-2,6,10,15,19,23,27-heptamethyloctacosa-2,6,10,14,tetraene + lycopadiene + NADP+ (when LOS is supplied with (2E,6E)-farnesyl diphosphate and phythyl diphoshate, squalene production predominates with small amounts of (6E,10E,14E)-2,6,10,15,19,23,27-heptamethyloctacosa-2,6,10,14,tetraene and lycopadiene); Botryococcus braunii [Thapa 2016]
- 2 farnesyl diphosphate + NADPH + H+ -> C30 squalene + 2 diphosphate + NADP+; Botryococcus braunii [Thapa 2017]
- 2 geranylgeranyl diphosphate + NADH + H+ -> lycopaoctaene + 2 diphosphate + NAD+ (overall reaction. Lycopaoctaene i.e. 15,15'-dihydrophytoene = (6E,10E,14E,18E,22E,26E)-2,6,10,14,19,23,27,31-octamethyldotriaconta-2,6,10,14,18,22,26,30-octaene. The enzyme uses both NADH and NADPH as reducing agents for lycopaoctaene production, with preference for NADPH); Botryococcus braunii [Thapa 2016]
- 2 geranylgeranyl diphosphate + NADPH + H+ -> lycopaoctaene + 2 diphosphate + NADP+ (overall reaction. Lycopaoctaene i.e. 15,15'-dihydrophytoene = (6E,10E,14E,18E,22E,26E)-2,6,10,14,19,23,27,31-octamethyldotriaconta-2,6,10,14,18,22,26,30-octaene. The enzyme catalyzes the head-to-head condensation of two C20 geranylgeranyl diphosphate molecules to produce C40 lycopaoctaene); Botryococcus braunii [Thapa 2017]
- 2 geranylgeranyl diphosphate + NADPH + H+ -> lycopaoctaene + 2 diphosphate + NADP+ (overall reaction. Lycopaoctaene i.e. 15,15'-dihydrophytoene = (6E,10E,14E,18E,22E,26E)-2,6,10,14,19,23,27,31-octamethyldotriaconta-2,6,10,14,18,22,26,30-octaene. The enzyme uses both NADH and NADPH as reducing agents for lycopaoctaene production, with preference for NADPH); Botryococcus braunii [Thapa 2016]
- 2 geranylgeranyl diphosphate + NADPH + H+ -> lycopaoctaene + 2 diphosphate + NADP+ (overall reaction. Lycopaoctaene i.e. 15,15'-dihydrophytoene i.e. (6E,10E,14E,18E,22E,26E)-2,6,10,14,19,23,27,31-octamethyldotriaconta-2,6,10,14,18,22,26,30-octaene); Botryococcus braunii, Botryococcus braunii AC768 [Zhang 2018]
- 2 geranylgeranyl diphosphate + NADPH + H+ -> lycopaoctaene + 2 diphosphate + NADP+ (the LOS reaction uses a cyclopropyl intermediate); Botryococcus braunii [Thapa 2016]
- 2 geranylgeranyl diphosphate -> diphosphate + prephytoene diphosphate; Botryococcus braunii [Thapa 2016]
- geranylgeranyl diphosphate + farnesyl diphosphate + NADPH + H+ -> C35H58 hydrocarbon + 2 diphosphate + NADP+; Botryococcus braunii [Thapa 2017]
- geranylgeranyl diphosphate + geranylgeranyl diphosphate -> prelycopersene diphosphate + diphosphate; Saccharomyces cerevisiae [Qureshi 1973]
- geranylgeranyl diphosphate + NAD(P)H -> lycopersene + NAD(P)+ + diphosphate; Saccharomyces cerevisiae [Qureshi 1973]
- geranylgeranyl diphosphate + phytyl diphosphate + NADPH + H+ -> lycopaoctaene + lycopadiene + lycopapentaene + NADP+ (LOS incubation with GGPP and phythyl diphoshate produces lycopadiene and lycopapentaene as minor products and lycopaoctaene as the major product); Botryococcus braunii [Thapa 2016]
- prephytoene diphosphate + NADPH + H+ -> lycopaoctaene + diphosphate + NADP+ (lycopaoctaene i.e. 15,15'-dihydrophytoene i.e. (6E,10E,14E,18E,22E,26E)-2,6,10,14,19,23,27,31-octamethyldotriaconta-2,6,10,14,18,22,26,30-octaene); Botryococcus braunii [Thapa 2016]

Cofactors:
- NADH (preference for NADPH over NADH); Saccharomyces cerevisiae [Qureshi 1973]
- NADH (the enzyme uses both NADH and NADPH as reducing agents for lycopaoctaene production, with preference for NADPH); Botryococcus braunii [Thapa 2016]
- NADPH; Botryococcus braunii [Thapa 2016, Thapa 2017]
- NADPH (preference for NADPH over NADH); Saccharomyces cerevisiae [Qureshi 1973]
- NADPH (the enzyme uses both NADH and NADPH as reducing agents for lycopaoctaene production, with preference for NADPH); Botryococcus braunii [Thapa 2016]

Metals and ions:
- Mg2+ (Mn2+ or Mg2+ are effective at low concentration as cofactors for synthesis of lycopersene, for the synthesis of prelycopersene diphosphate, Mn2+ is most effective at very low concentrations, Mg2+ is more effective at higher concentrations); Saccharomyces cerevisiae [Qureshi 1973]
- Mn2+ (Mn2+ or Mg2+ are effective at low concentration as cofactors for synthesis of lycopersene, for the synthesis of prelycopersene diphosphate, Mn2+ is most effective at very low concentrations, Mg2+ is more effective at higher concentrations); Saccharomyces cerevisiae [Qureshi 1973]

KM:
- 0.07 mM for geranylgeranyl diphosphate (pH 6.8, 37°C); Botryococcus braunii [Thapa 2016]
- 0.13 mM for (2E,6E)-farnesyl diphosphate (pH and temperature not specified in the publication); Botryococcus braunii [Thapa 2016]

kcat:
- 0.0114 s-1 for geranylgeranyl diphosphate (pH 6.8, 37°C); Botryococcus braunii [Thapa 2016]
- 0.0205 s-1 for (2E,6E)-farnesyl diphosphate (pH and temperature not specified in the publication); Botryococcus braunii [Thapa 2016]

kcat/KM:
- 0.000165 mM-1 s-1 for geranylgeranyl diphosphate (pH 6.8, 37°C); Botryococcus braunii [Thapa 2016]
- 0.162 mM-1 s-1 for (2E,6E)-farnesyl diphosphate (pH and temperature not specified in the publication); Botryococcus braunii [Thapa 2016]

Function:
- there are three different races of Botryococcus braunii based on the hydrocarbons synthesized. Race A produces fatty acid-derived C23-C33 alkadienes and alkatrienes. Races B and L produce isoprenoid-derived hydrocarbons: methylsqualenes and C30-C37 botryococcene triterpenoids in race B and the C40 tetraterpenoid lycopadiene in race L; Botryococcus braunii [Thapa 2016]
- there are three different races of Botryococcus braunii based on the hydrocarbons synthesized. Race A produces fatty acid-derived C23-C33 alkadienes and lkatrienes. Races B and L produce isoprenoid-derived hydrocarbons: methylsqualenes and C30-C37 botryococcene triterpenoids in race B and the C40 tetraterpenoid lycopadiene in race L; Botryococcus braunii [Thapa 2016]
- evolution (two SSL cDNAs are identified and named based on the function of their encoded proteins as detailed below: Squalene synthase from race L (LSS) and synthase (LOS). Both the LSS and LOS proteins contain all five conserved activity domains, the transmembrane domain and the NADPH-binding residues found in typical squalene synthase enzymes. As LOS may have arisen from an SS paralogue that evolved to accept GGPP as substrate for lycopaoctaene production, LOS may have retained the ability to use (2E,6E)-farnesyl diphosphate to produce squalene. LSS is a true squalene synthase enzyme, whereas LOS appears to be a promiscuous squalene synthase-like (SSL) enzyme with broader substrate chain length and saturation specificity); Botryococcus braunii [Thapa 2016]
- evolution (two SSL cDNAs are identified and named based on the function of their encoded proteins as detailed below: Squalene synthase from race L (LSS) and synthase (LOS). Both the LSS and LOS proteins contain all five conserved activity domains, the transmembrane domain and the NADPH-binding residues found in typical squalene synthase enzymes. LSS is a true squalene synthase enzyme, whereas LOS appears to be a promiscuous squalene synthase-like (SSL) enzyme with broader substrate chain length and saturation specificity); Botryococcus braunii [Thapa 2016]
- metabolism (lycopadiene biosynthesis from C20 prenyl diphosphate intermediates can proceed via two possible biosynthetic routes: the first entails C20 geranylgeranyl diphosphate (GGPP) reduction by GGPP reductase to produce C20 phytyl diphosphate. Two molecules of phythyl diphoshate then undergo head-to-head condensation (1-1' linkage) to produce lycopadiene. The second possibility is the head-to-head condensation of two GGPP molecules to produce lycopaoctaene, followed by stepwise enzymatic reduction to produce lycopadiene); Botryococcus braunii [Thapa 2016]
- metabolism (the enzyme is involved in biosynthesis of (14E,18E)-lycopadiene. Lycopaoctaene i.e. 15,15'-dihydrophytoene = (6E,10E,14E,18E,22E,26E)-2,6,10,14,19,23,27,31-octamethyldotriaconta-2,6,10,14,18,22,26,30-octaene); Botryococcus braunii [Thapa 2016, Thapa 2017]
- physiological function (squalene synthase enzyme diversification results in the production of specialized tetraterpenoid oils in race L of Botryococcus braunii. Race L produces the C40 tetraterpenoid hydrocarbon lycopadiene. trans,trans-Lycopadiene is the predominant hydrocarbon (98% of total hydrocarbons) produced by race L, with a small amount of lycopatriene); Botryococcus braunii [Thapa 2016]
- physiological function (the enzyme also acts as lycopaoctaene synthase and uses alternative C15 and C20 prenyl diphosphate substrates to produce combinatorial hybrid hydrocarbons, but almost exclusively uses GGPP in vivo, detailed overview. Squalene synthase enzyme diversification results in the production of specialized tetraterpenoid oils in race L of Botryococcus braunii. Race L produces the C40 tetraterpenoid hydrocarbon lycopadiene. trans,trans-Lycopadiene is the predominant hydrocarbon (98% of total hydrocarbons) produced by race L, with a small amount of lycopatriene); Botryococcus braunii [Thapa 2016]

Localisation:
- endoplasmic reticulum; Botryococcus braunii [Thapa 2016]
- endoplasmic reticulum (lycopaoctaene synthase (LOS) activity is localized to a membrane system, possibly the endoplasmic reticulum as is seen for squalene synthase); Botryococcus braunii [Thapa 2016]
- membrane (lycopaoctaene synthase (LOS) activity is localized to a membrane system, possibly the endoplasmic reticulum as is seen for squalene synthase); Botryococcus braunii [Thapa 2016]
- microsome; Botryococcus braunii [Thapa 2016]

Variants:
- mutating Ser276 and Ala288 residues to those found in human squalene synthase largely converts LOS from lycopaoctaene production to C30 squalene production; Botryococcus braunii [Thapa 2017]
- A288F (significant loss of lycopaoctaene production when compared to wild-type. Increased residue size in the mutant blocks binding of geranylgeranyl diphosphate in the S1 pocket); Botryococcus braunii [Thapa 2017]
- M180L (mutant retains the ability to produce lycopaoctaene); Botryococcus braunii [Thapa 2017]
- S276Y (significant loss of lycopaoctaene production when compared to wild-type. Increased residue size in the mutant blocks binding of geranylgeranyl diphosphate in the S1 pocket); Botryococcus braunii [Thapa 2017]
- S276Y/A288F (mutant shows a drastic reduction in the ability to produce lycopaoctaene and C35H58 compared to wild-type enzyme); Botryococcus braunii [Thapa 2017]
- T65V (mutant retains the ability to produce lycopaoctaene); Botryococcus braunii [Thapa 2017]
- T65V/A288F (when comparing the M7 double mutant to the parent A288F background, T65V/A288F does not show a difference in lycopaoctaene production, but C35H58 production is slightly increased and squalene formation is significantly reduced); Botryococcus braunii [Thapa 2017]
- T65V/M180L (activity of the mutant enzyme is similar to that of the wild-type enzyme); Botryococcus braunii [Thapa 2017]
- T65V/M180L/A288F (mutant shows activity similar to that of the M4 parent background); Botryococcus braunii [Thapa 2017]
- T65V/M180L/S276Y A288F (in comparison to the M9 parent background, the mutant enzyme shows a further reduction in C35H58 production and no significant change in lycopaoctaene and squalene formation); Botryococcus braunii [Thapa 2017]
- T65V/M180L/S276Y/A288F/V289C (in comparison to the M9 parent background, the mutant enzyme shows a further reduction in C35H58 production and no significant change in lycopaoctaene and squalene formation); Botryococcus braunii [Thapa 2017]
- V289C (mutant retains the ability to produce lycopaoctaene); Botryococcus braunii [Thapa 2017]
- V289C/S276Y (for the V289C/S276Y double mutant, in comparison to the S276Y parent background, a small increase in C35H58 production is observed, whereas the activities for lycopaoctaene and squalene production remain the same); Botryococcus braunii [Thapa 2017]

pH optimum:
- 6.8 (assay at); Botryococcus braunii [Thapa 2016]

Temperature optimum:
- 25-30 °C (formation of lycopersene); Saccharomyces cerevisiae [Qureshi 1973]
- 30 °C (formation of prelycopersene diphosphate); Saccharomyces cerevisiae [Qureshi 1973]
- 37 °C (assay); Botryococcus braunii [Thapa 2016]

Cloning:
- expressed in Escherichia coli; Botryococcus braunii [Thapa 2016]
- recombinant expression of the enzyme in Escherichia coli; Botryococcus braunii [Thapa 2016]
- recombinant expression of the enzyme in Escherichia coli, LOS coexpression in Saccharomyces cerevisiae with Arabidopsis thaliana GGPP synthase-11 (AtGGPPS11) resulting in lycopaoctaene production, which is undetectable when AtGGPPS11 is expressed without LOS. Recombinantly expressed in a Saccharomyces cerevisiae SS knockout strain, LOS restores ergosterol prototrophy, indicating its ability to produce squalene in vivo; Botryococcus braunii [Thapa 2016]

Names used:
- LOS; Botryococcus braunii [Thapa 2016, Thapa 2017, Zhang 2018]
- lycopaoctaene synthase; Botryococcus braunii [Thapa 2016]
- squalene synthase-like enzyme; Botryococcus braunii [Thapa 2016]
- SSL; Botryococcus braunii [Thapa 2016]

References:
[Qureshi 1973] Qureshi, A.A.; Barnes, F.J.; Semmler, E.J.; Porter, J.W. Biosynthesis of prelycopersene pyrophosphate and lycopersene by squalene synthetase (1973), J. Biol. Chem., 248, 2755-2767.
[Thapa 2016] Thapa, H.R.; Naik, M.T.; Okada, S.; Takada, K.; Molnar, I.; Xu, Y.; Devarenne, T.P. A squalene synthase-like enzyme initiates production of tetraterpenoid hydrocarbons in Botryococcus braunii Race L (2016), Nat. Commun., 7, 11198 .
[Thapa 2017] Thapa, H.R.; Tang, S.; Sacchettini, J.C.; Devarenne, T.P. Tetraterpene Synthase Substrate and Product Specificity in the Green Microalga Botryococcus braunii Race L (2017), ACS Chem. Biol., 12, 2408-2416 .
[Zhang 2018] Zhang, X.; Wen, F.; Xu, Z.; Sun, D.; Chew, W.; Liu, J. De novo transcriptomic analysis of the oleaginous alga Botryococcus braunii AC768 (Chlorophyta) (2018), J. Appl. Phycol., 31, 255-267 .